N(6),N(6)-dimethyl-L-lysine + H(+) = N,N-dimethyl-cadaverine + CO2
Rhea reaction RHEA:74527

Left side:
- N(6),N(6)-dimethyl-L-lysine [N6,N6-dimethyl-L-lysinium]: CHEBI:193107; formula C8H19N2O2, charge 1; SMILES C[NH+](C)CCCC[C@H]([NH3+])C(=O)[O-]
- H(+) [hydron]: CHEBI:15378; formula H, charge 1; SMILES [H+]
Right side:
- N,N-dimethyl-cadaverine [N,N-dimethyl-cadaverine(+2)]: CHEBI:193108; formula C7H20N2, charge 2; SMILES C[NH+](C)CCCCC[NH3+]
- CO2 [carbon dioxide]: CHEBI:16526; formula CO2, charge 0; SMILES O=C=O
Reaction SMILES (left to right): C[NH+](C)CCCC[C@H]([NH3+])C(=O)[O-].[H+]>>C[NH+](C)CCCCC[NH3+].O=C=O
Status: approved, chemically balanced.

Enzymes curated in Swiss-Prot (1 proteins, 1 organisms):
- Aspergillus flavus (strain ATCC 200026 / FGSC A1120 / IAM 13836 / NRRL 3357 / JCM 12722 / SRRC 167): flvG, Decarboxylase flvG (B8NHE2; physiological direction left-to-right; experimental; PMID:31885262)

Literature: PMID:31885262
